Flavonol-3-O-L-Rham-16-D-Glus (cpd27081) in ModelSEED biochemistry

formula C27H21O12R9, charge 0; SMILES *c1c(*)c(*)c(-c2oc3c(*)c(*)c(*)c(*)c3c(=O)c2O[C@@H]2O[C@H](CO[C@@H]3O[C@@H](C)[C@H](O)[C@@H](O)[C@H]3O)[C@@H](O)[C@H](O)[C@H]2O)c(*)c1*

Synonyms: 4-oxo-2-phenyl-4H-chromen-3-yl 6-O-(6-deoxy-alpha-L-mannopyranosyl)-beta-D-glucopyranoside; a flavonol 3-O-[alpha-L-rhamnosyl-(1->6)-beta-D-glucoside]; a flavonol 3-O-rutinoside

MetaCyc Flavonol-3-O-L-Rham-16-D-Glus; ChEBI 17952

Formed in:
- UDP-L-rhamnose + Flavonol-3-O-D-Glucosides <=> UDP + Flavonol-3-O-L-Rham-16-D-Glus (rxn17535, EC 2.4.1.159)
- UDP-L-rhamnose + Flavonol-3-O-B-D-Glucosides <=> UDP + H+ + Flavonol-3-O-L-Rham-16-D-Glus (rxn49484)